Pathway figure: Activation of the PDGFRAlpha-Nrf2 anti-adipogenic signaling pathway impairs adipocyte differentiation in Nck1-deficient BM-MSCs
Paper: Activation of the PDGFRα-Nrf2 pathway mediates impaired adipocyte differentiation in bone marrow mesenchymal stem cells lacking Nck1. Nida Haider, et al. Cell Commun Signal. 2020;18:26. PMC7023715, F7
Text mining of the figure suggests these Homo sapiens genes: PDGFRA, NCK1, HMOX1

Caption: Activation of the PDGFRα-Nrf2 anti-adipogenic signaling pathway impairs adipocyte differentiation in Nck1-deficient BM-MSCs. Nck1 deficiency in BM-MSCs results in enhanced PDGFRα signaling that leads to Nrf2 activation, which upon nuclear translocation induces expression of the anti-oxidant genes, Nqo1 and Hmxo1, as well as Pdgfa encoding PDGF-A, a specific ligand for PDGFRα. Increased PDGF-A expression could contribute to maintain higher activation of PDGFRα. Furthermore, PDGFRα-dependent Nrf2 induction leads to impaired adipocyte differentiation in Nck1 deficient BM-MSCs
